Zinc
Telescopium telescopium, Comparative Toxicogenomics Database, MeSH D015032

Effects on cell and tissue processes:
- Zinc results in decreased xenobiotic metabolic process, in Bodily Secretions (PMID 26034680)
- [Zinc results in decreased xenobiotic metabolic process] which results in increased acetylation of 4-Aminobenzoic Acid, in Bodily Secretions (PMID 26034680)
